stemphyloxin II (cpd38629) in ModelSEED biochemistry

formula C21H34O6, charge 0; SMILES CC[C@@H](CO)[C@@H]1[C@]2(C)C(=O)/C(=C\O)[C@@](O)([C@H]3C[C@](C)(O)C[C@@H](C)[C@@H]32)[C@@]1(C)O; InChIKey JTFGPTHCAAUOQL-RNPLJHCFSA-N

Synonyms: (1R,3Z,4S,4aS,6R,8R,8aS,9S,10R)-4,6,9-trihydroxy-10-[(2R)-1-hydroxybutan-2-yl]-3-(hydroxymethylidene)-1,6,8,9-tetramethyloctahydro-1,4-ethanonaphthalen-2(1H)-one; (1S,2S,4R,6R,7S,8R,10Z,11S,12R)-1,4,11-trihydroxy-12-[(2R)-1-hydroxybutan-2-yl]-10-(hydroxymethylene)-4,6,8,11-tetramethyltricyclo[6.2.2.0(2,7)]dodecan-9-one

ChEBI 145066

Formed in:
- NADPH + O2 + H+ + betaenone A => H2O + NADP + stemphyloxin II (rxn55149)
- stemphyloxin I <=> stemphyloxin II (rxn55312)